Reaction: 3-(methylsulfanyl)propanoyl-CoA (MNXM10065) + Acceptor (MNXM8975) = Reduced acceptor (MNXM1102419) + 3-(methylsulfanyl)acryloyl-CoA (MNXM12264)
Not balanced or not checked.

The same reaction in each source database:
- KEGG: 3-(Methylthio)propanoyl-CoA + Acceptor <=> 3-(Methylthio)acryloyl-CoA + Reduced acceptor

Names: 3-(methylsulfanyl)propanoyl-CoA:acceptor 2-oxidoreductase; 3-(methylsulfanyl)propanoyl-CoA 2-dehydrogenase
EC numbers: 1.3.99.41 (3-(methylsulfanyl)propanoyl-CoA 2-dehydrogenase)
Source identifiers: KEGG R11130
MetaNetX MNXR192292
